MNXR169654: reaction in the MetaNetX namespace

Reaction: (13R)-hydroperoxy-(9Z,11E,15Z)-octadecatrienoate = (11R)-hydroperoxy-(9Z,12Z,15Z)-octadecatrienoate
Mass and charge balanced.
Compounds:
- (13R)-hydroperoxy-(9Z,11E,15Z)-octadecatrienoate (MNXM1106899; chebi:133987), C18H29O4, charge -1, SMILES CC/C=C\C[C@H](/C=C/C=C\CCCCCCCC(=O)[O-])OO
- (11R)-hydroperoxy-(9Z,12Z,15Z)-octadecatrienoate (MNXM162441; chebi:133989), C18H29O4, charge -1, SMILES CC/C=C\C/C=C\[C@@H](/C=C\CCCCCCCC(=O)[O-])OO

The same reaction in each source database:
- Rhea 51288: (11R)-hydroperoxy-(9Z,12Z,15Z)-octadecatrienoate = (13R)-hydroperoxy-(9Z,11E,15Z)-octadecatrienoate
